Relations of Homo sapiens SERPINB4 in Comparative Toxicogenomics Database, through Pathway Commons
Gene-to-gene relations here were derived automatically, often by joining two papers through a shared chemical. They need not mean that one gene acts on the other.

SERPINB4 has its expression controlled by TGFB1 [PMID 30165855].
SERPINB4 is affected by 17beta-estradiol [PMID 30165855]; 2,3,7,8-tetrachlorodibenzodioxine [PMID 21296121]; 5-fluorouracil [PMID 16803524]; Acetylglucosamine [PMID 18047607]; Arsenic [PMID 32525701]; CGP 52608 [PMID 28238834]; S-(1,2-dichlorovinyl)-L-cysteine [PMID 35811015]; all-trans-retinoic acid [PMID 16249480]; amphotericin B [PMID 28534445]; arsenite(3-) [PMID 23974009]; benzatropine [PMID 34122009]; cannabidiol [PMID 34122009]; cisplatin [PMID 16803524]; doxorubicin [PMID 29803840]; lipopolysaccharide [PMID 28070326, 35811015]; methotrexate [PMID 24449571]; methylmercury chloride [PMID 28001369]; nickel atom [PMID 25583101]; nickel sulfate [PMID 18651567]; propanal [PMID 26079696]; silicon dioxide [PMID 25895662]; silver molecular entity [PMID 29703973]; sodium arsenate [PMID 12727804]; sodium arsenite [PMID 12727804, 28595984, 29301061, 34032870].
SERPINB4 is in a complex with RORA.